Dioxin degradation in Streptomyces coelicolor A3(2)
Subsystem of Sco-GEM, a genome-scale metabolic model of Streptomyces coelicolor A3(2). It holds 1 reaction and 1 gene.
The model file names no subsystems; reactions are grouped by the subsystem or pathway that their identifiers have in BiGG, VMH, KEGG or MetaCyc, so a group may be only a fragment of its pathway.

1. Salicylate 1-monooxygenase, EC 1.14.13.1
   2 H+ + Nicotinamide adenine dinucleotide - reduced + O2 + salicylate => CATECHOL + CO2 + H2O + Nicotinamide adenine dinucleotide  (cytoplasm)
   Genes: SCE29.14c [SCO3245]